Reaction: taxa-4(20),11-dien-5alpha-yl acetate,[reduced NADPH---hemoprotein reductase]:oxygen oxidoreductase (10beta-hydroxylating)
KEGG reaction R06309

## Equation
Taxa-4(20),11(12)-dien-5alpha-yl acetate + [Reduced NADPH---hemoprotein reductase] + Oxygen <=> Taxa-4(20),11(12)-dien-5alpha-acetoxy-10beta-ol + [Oxidized NADPH---hemoprotein reductase] + H2O

## Compounds
H2O (C00001, H2O)
Oxygen (C00007, O2)
[Reduced NADPH---hemoprotein reductase] (C03024)
[Oxidized NADPH---hemoprotein reductase] (C03161)
Taxa-4(20),11(12)-dien-5alpha-yl acetate (C11896, C22H34O2)
Taxa-4(20),11(12)-dien-5alpha-acetoxy-10beta-ol (C11898, C22H34O3)

## Substrate-product pairs
Taxa-4(20),11(12)-dien-5alpha-yl acetate / Taxa-4(20),11(12)-dien-5alpha-acetoxy-10beta-ol (RC00723)

## Pathways
Diterpenoid biosynthesis (map00904)
Biosynthesis of secondary metabolites (map01110)

## Enzymes
taxane 10beta-hydroxylase (EC 1.14.14.105)

## Orthologs
taxane 10beta-hydroxylase (CYP725A1, K12924)

## Cross-references
RHEA: 15244
